Regulator: SPT7
Species: Saccharomyces cerevisiae S288C
Database: Saccharomyces Genome Database
Regulator gene: YBR081C, SAGA histone acetyltransferase complex subunit SPT7

Targets (123):
- SSA1 (YAL005C), Hsp70 family ATPase SSA1: chromatin immunoprecipitation-chip, cellular response to heat
- CDC19 (YAL038W), pyruvate kinase CDC19: chromatin immunoprecipitation-chip, cellular response to heat
- ILS1 (YBL076C), isoleucine--tRNA ligase ILS1: chromatin immunoprecipitation-chip, cellular response to heat
- REB1 (YBR049C), DNA-binding protein REB1: chromatin immunoprecipitation-chip, cellular response to heat
- BAP2 (YBR068C), branched-chain amino acid permease BAP2: chromatin immunoprecipitation-chip, cellular response to heat
- HSP26 (YBR072W), chaperone protein HSP26: chromatin immunoprecipitation-chip, cellular response to heat
- UBC4 (YBR082C), E2 ubiquitin-conjugating protein UBC4: chromatin immunoprecipitation-chip, cellular response to heat
- YBR085C-A, uncharacterized protein: chromatin immunoprecipitation-chip, cellular response to heat
- FES1 (YBR101C), Hsp70 nucleotide exchange factor FES1: chromatin immunoprecipitation-chip, cellular response to heat
- AGP1 (YCL025C), amino acid transporter AGP1: chromatin immunoprecipitation-chip, cellular response to heat
- CIT2 (YCR005C), citrate (Si)-synthase CIT2: chromatin immunoprecipitation-chip, cellular response to heat
- PGK1 (YCR012W), phosphoglycerate kinase: chromatin immunoprecipitation-chip, cellular response to heat
- RPN4 (YDL020C), stress-regulated transcription factor RPN4: chromatin immunoprecipitation-chip, cellular response to heat
- PSA1 (YDL055C), mannose-1-phosphate guanylyltransferase: chromatin immunoprecipitation-chip, cellular response to heat
- YDL124W, aldo-keto reductase superfamily protein: chromatin immunoprecipitation-chip, cellular response to heat
- HNT1 (YDL125C), adenosine 5'-monophosphoramidase: chromatin immunoprecipitation-chip, cellular response to heat
- SEC31 (YDL195W), Sec31p: chromatin immunoprecipitation-chip, cellular response to heat
- SSB1 (YDL229W), Hsp70 family ATPase SSB1: chromatin immunoprecipitation-chip, cellular response to heat
- TPI1 (YDR050C), triose-phosphate isomerase TPI1: chromatin immunoprecipitation-chip, cellular response to heat
- SED1 (YDR077W), Sed1p: chromatin immunoprecipitation-chip, cellular response to heat
- CTH1 (YDR151C), putative mRNA-binding protein CTH1: chromatin immunoprecipitation-chip, cellular response to heat
- GIR2 (YDR152W), Gir2p: chromatin immunoprecipitation-chip, cellular response to heat
- CPR1 (YDR155C), peptidylprolyl isomerase CPR1: chromatin immunoprecipitation-chip, cellular response to heat
- HSP42 (YDR171W), heat shock protein HSP42: chromatin immunoprecipitation-chip, cellular response to heat
- CPP2 (YDR210W), cysteine-rich palmitoylated domain-containing protein CPP2: chromatin immunoprecipitation-chip, cellular response to heat
- AHA1 (YDR214W), Aha1p: chromatin immunoprecipitation-chip, cellular response to heat
- YDR246W-A, uncharacterized protein: chromatin immunoprecipitation-chip, cellular response to heat
- HSP78 (YDR258C), chaperone ATPase HSP78: chromatin immunoprecipitation-chip, cellular response to heat
- HXT3 (YDR345C), hexose transporter HXT3: chromatin immunoprecipitation-chip, cellular response to heat
- ARO10 (YDR380W), phenylpyruvate decarboxylase ARO10: chromatin immunoprecipitation-chip, cellular response to heat
- PMP2 (YEL017C-A), proteolipid ATPase: chromatin immunoprecipitation-chip, cellular response to heat
- VMA3 (YEL027W), H(+)-transporting V0 sector ATPase subunit c: chromatin immunoprecipitation-chip, cellular response to heat
- IES6 (YEL044W), Ies6p: chromatin immunoprecipitation-chip, cellular response to heat
- DLD3 (YEL071W), D-lactate dehydrogenase: chromatin immunoprecipitation-chip, cellular response to heat
- EDC2 (YER035W), Edc2p: chromatin immunoprecipitation-chip, cellular response to heat
- VHR2 (YER064C), Vhr2p: chromatin immunoprecipitation-chip, cellular response to heat
- SSA4 (YER103W), Hsp70 family chaperone SSA4: chromatin immunoprecipitation-chip, cellular response to heat
- RTT105 (YER104W), Rtt105p: chromatin immunoprecipitation-chip, cellular response to heat
- SPI1 (YER150W), Spi1p: chromatin immunoprecipitation-chip, cellular response to heat
- MDJ1 (YFL016C), Mdj1p: chromatin immunoprecipitation-chip, cellular response to heat
- VIR1 (YGL036W), Vir1p: chromatin immunoprecipitation-chip, cellular response to heat
- PYC1 (YGL062W), pyruvate carboxylase 1: chromatin immunoprecipitation-chip, cellular response to heat
- RPB9 (YGL070C), DNA-directed RNA polymerase II core subunit RPB9: chromatin immunoprecipitation-chip, cellular response to heat
- BTN2 (YGR142W), Btn2p: chromatin immunoprecipitation-chip, cellular response to heat
- YGR146C-A, uncharacterized protein: chromatin immunoprecipitation-chip, cellular response to heat
- RTS3 (YGR161C), Rts3p: chromatin immunoprecipitation-chip, cellular response to heat
- YGR161W-C, uncharacterized protein: chromatin immunoprecipitation-chip, cellular response to heat
- TDH3 (YGR192C), glyceraldehyde-3-phosphate dehydrogenase (phosphorylating) TDH3: chromatin immunoprecipitation-chip, cellular response to heat
- SNG1 (YGR197C), Sng1p: chromatin immunoprecipitation-chip, cellular response to heat
- YPP1 (YGR198W), Ypp1p: chromatin immunoprecipitation-chip, cellular response to heat
- YGR210C, uncharacterized protein: chromatin immunoprecipitation-chip, cellular response to heat
- ZPR1 (YGR211W), zinc finger-containing protein ZPR1: chromatin immunoprecipitation-chip, cellular response to heat
- RIE1 (YGR250C), Rie1p: chromatin immunoprecipitation-chip, cellular response to heat
- ENO1 (YGR254W), phosphopyruvate hydratase ENO1: chromatin immunoprecipitation-chip, cellular response to heat
- STE20 (YHL007C), mitogen-activated protein kinase kinase kinase kinase STE20: chromatin immunoprecipitation-chip, cellular response to heat
- DFP4 (YHL044W), DUP240 family protein: chromatin immunoprecipitation-chip, cellular response to heat
- YHR007C-A, uncharacterized protein: chromatin immunoprecipitation-chip, cellular response to heat
- YAP1801 (YHR161C), Yap1801p: chromatin immunoprecipitation-chip, cellular response to heat
- MPC2 (YHR162W), mitochondrial pyruvate carrier: chromatin immunoprecipitation-chip, cellular response to heat
- ENO2 (YHR174W), phosphopyruvate hydratase ENO2: chromatin immunoprecipitation-chip, cellular response to heat
- OYE2 (YHR179W), NADPH dehydrogenase: chromatin immunoprecipitation-chip, cellular response to heat
- GPP1 (YIL053W), glycerol-1-phosphatase GPP1: chromatin immunoprecipitation-chip, cellular response to heat
- KAR2 (YJL034W), Hsp70 family ATPase KAR2: chromatin immunoprecipitation-chip, cellular response to heat
- TAD2 (YJL035C), tRNA(adenine34) deaminase: chromatin immunoprecipitation-chip, cellular response to heat
- ARG3 (YJL088W), ornithine carbamoyltransferase: chromatin immunoprecipitation-chip, cellular response to heat
- ASF1 (YJL115W), nucleosome assembly factor ASF1: chromatin immunoprecipitation-chip, cellular response to heat
- NUC1 (YJL208C), ribonuclease: chromatin immunoprecipitation-chip, cellular response to heat
- TDH2 (YJR009C), glyceraldehyde-3-phosphate dehydrogenase (phosphorylating) TDH2: chromatin immunoprecipitation-chip, cellular response to heat
- TAH11 (YJR046W), Tah11p: chromatin immunoprecipitation-chip, cellular response to heat
- STE24 (YJR117W), zinc metalloprotease: chromatin immunoprecipitation-chip, cellular response to heat
- RSF2 (YJR127C), Rsf2p: chromatin immunoprecipitation-chip, cellular response to heat
- IXR1 (YKL032C), DNA-binding transcription repressor IXR1: chromatin immunoprecipitation-chip, cellular response to heat
- UGP1 (YKL035W), UTP glucose-1-phosphate uridylyltransferase: chromatin immunoprecipitation-chip, cellular response to heat
- AIM26 (YKL037W), Aim26p: chromatin immunoprecipitation-chip, cellular response to heat
- FBA1 (YKL060C), fructose-bisphosphate aldolase FBA1: chromatin immunoprecipitation-chip, cellular response to heat
- GPM1 (YKL152C), phosphoglycerate mutase GPM1: chromatin immunoprecipitation-chip, cellular response to heat
- PTR2 (YKR093W), Ptr2p: chromatin immunoprecipitation-chip, cellular response to heat
- SSA2 (YLL024C), Hsp70 family chaperone SSA2: chromatin immunoprecipitation-chip, cellular response to heat
- HSP104 (YLL026W), chaperone ATPase HSP104: chromatin immunoprecipitation-chip, cellular response to heat
- UBI4 (YLL039C), ubiquitin: chromatin immunoprecipitation-chip, cellular response to heat
- PDC1 (YLR044C), indolepyruvate decarboxylase 1: chromatin immunoprecipitation-chip, cellular response to heat
- PER33 (YLR064W), Per33p: chromatin immunoprecipitation-chip, cellular response to heat
- ERG27 (YLR100W), 3-keto-steroid reductase: chromatin immunoprecipitation-chip, cellular response to heat
- YPS1 (YLR120C), aspartyl protease: chromatin immunoprecipitation-chip, cellular response to heat
- CPR6 (YLR216C), peptidylprolyl isomerase CPR6: chromatin immunoprecipitation-chip, cellular response to heat
- IRC20 (YLR247C), E3 ubiquitin-protein ligase IRC20: chromatin immunoprecipitation-chip, cellular response to heat
- PDR8 (YLR266C), Pdr8p: chromatin immunoprecipitation-chip, cellular response to heat
- TMA10 (YLR327C), Tma10p: chromatin immunoprecipitation-chip, cellular response to heat
- KAP95 (YLR347C), karyopherin beta: chromatin immunoprecipitation-chip, cellular response to heat
- VPS36 (YLR417W), ESCRT-II subunit protein VPS36: chromatin immunoprecipitation-chip, cellular response to heat
- ERO1 (YML130C), ER oxidoreductin: chromatin immunoprecipitation-chip, cellular response to heat
- PLB1 (YMR008C), lysophospholipase: chromatin immunoprecipitation-chip, cellular response to heat
- ARG80 (YMR042W), Arg80p: chromatin immunoprecipitation-chip, cellular response to heat
- ADH3 (YMR083W), alcohol dehydrogenase ADH3: chromatin immunoprecipitation-chip, cellular response to heat
- HLJ1 (YMR161W), type I HSP40 co-chaperone HLJ1: chromatin immunoprecipitation-chip, cellular response to heat
- LST8 (YNL006W), TOR complex subunit LST8: chromatin immunoprecipitation-chip, cellular response to heat
- ASI3 (YNL008C), putative ubiquitin-protein ligase ASI3: chromatin immunoprecipitation-chip, cellular response to heat
- APJ1 (YNL077W), Apj1p: chromatin immunoprecipitation-chip, cellular response to heat
- RAS2 (YNL098C), Ras family GTPase RAS2: chromatin immunoprecipitation-chip, cellular response to heat
- HCH1 (YNL281W), Hch1p: chromatin immunoprecipitation-chip, cellular response to heat
- CIT1 (YNR001C), citrate (Si)-synthase CIT1: chromatin immunoprecipitation-chip, cellular response to heat
- BSC5 (YNR069C), Bsc5p: chromatin immunoprecipitation-chip, cellular response to heat
- IRA2 (YOL081W), Ras GTPase activating protein IRA2: chromatin immunoprecipitation-chip, cellular response to heat
- ADH1 (YOL086C), alcohol dehydrogenase ADH1: chromatin immunoprecipitation-chip, cellular response to heat
- HSP10 (YOR020C), Hsp10p: chromatin immunoprecipitation-chip, cellular response to heat
- STI1 (YOR027W), Hsp90 cochaperone STI1: chromatin immunoprecipitation-chip, cellular response to heat
- HRK1 (YOR267C), putative serine/threonine protein kinase HRK1: chromatin immunoprecipitation-chip, cellular response to heat
- CIP1 (YPL014W), Cip1p: chromatin immunoprecipitation-chip, cellular response to heat
- SKS1 (YPL026C), putative serine/threonine protein kinase SKS1: chromatin immunoprecipitation-chip, cellular response to heat
- SVL3 (YPL032C), Svl3p: chromatin immunoprecipitation-chip, cellular response to heat
- ALD6 (YPL061W), aldehyde dehydrogenase (NADP(+)) ALD6: chromatin immunoprecipitation-chip, cellular response to heat
- GCR1 (YPL075W), transcription regulator GCR1: chromatin immunoprecipitation-chip, cellular response to heat
- SSE1 (YPL106C), adenyl-nucleotide exchange factor SSE1: chromatin immunoprecipitation-chip, cellular response to heat
- PRP46 (YPL151C), mRNA splicing protein PRP46: chromatin immunoprecipitation-chip, cellular response to heat
- PRM4 (YPL156C), pheromone-regulated protein PRM4: chromatin immunoprecipitation-chip, cellular response to heat
- YAR1 (YPL239W), Yar1p: chromatin immunoprecipitation-chip, cellular response to heat
- HSP82 (YPL240C), Hsp90 family chaperone HSP82: chromatin immunoprecipitation-chip, cellular response to heat
- ATG41 (YPL250C), Atg41p: chromatin immunoprecipitation-chip, cellular response to heat
- DIP5 (YPL265W), dicarboxylic amino acid permease: chromatin immunoprecipitation-chip, cellular response to heat
- SPO24 (YPR036W-A), Spo24p: chromatin immunoprecipitation-chip, cellular response to heat
- PIN3 (YPR154W), Pin3p: chromatin immunoprecipitation-chip, cellular response to heat
- CUR1 (YPR158W), Cur1p: chromatin immunoprecipitation-chip, cellular response to heat
- DPB2 (YPR175W), DNA polymerase epsilon noncatalytic subunit: chromatin immunoprecipitation-chip, cellular response to heat
